Pathway figure: Working lives of neuronal 5-HT2A receptors from the outside in
Paper: The working lives of neuronal 5-HT2A receptors from the outside in. Aneesah Jabar, et al. RSC Chem Biol. 2026 May 7;7(7). PMC13209151, F1
Automatic matches of the figure's words to Homo sapiens gene names (unchecked): GNAQ, GNA11, GNA14, GNA15, GNA12, GNA13, ATF6B, RHO, RHOD, RHOA, RHOB, RHOC, HSPG2, PLCE1, PLCZ1, PLCB1, PLCB2, PLCB3, PLCB4, PLCD1, PLCD3, PLCD4, PLCG1, PLCG2, EPHB2, MAPK1, MAPK3, PRRT2, PRKCA, PRKCB, PRKCD, PRKCE, PRKCG, PRKCH, PRKCI, PRKCQ, PRKCZ, PRKD3

Caption: 5-HT2A localization and signalling. (A) In pyramidal neurons, 5-HT2A receptors localize to distal dendritic regions and the soma while they are largely absent in the axon terminal. Experimentally known intracellular 5-HT2A receptor pools exist in early and late endosomes, the Golgi apparatus, and mitochondria indicated by black boxes surrounding these locations. The localization in the nucleus and endoplasmic reticulum remains speculative. It is unknown whether intracellular receptor pools are a result of internalization from the cell surface or due to the biosynthetic pathway. Ligand internalization may be due to transporters or passive diffusion across the cell membrane. (B) Schematic of 5-HT2A receptor signalling partners at the cell surface. These may differ across intracellular compartments possibly causing distinct signalling events such as recruitment of Gαi and Gα12/13 by the 5-HT2A receptor. Created with https://BioRender.com.69
